Curated lipid reactions of one Homo sapiens enzyme (SwissLipids):

1. 1-(9Z-octadecenoyl)-sn-glycero-3-phosphate + H2O => phosphate + 1-(9Z-octadecenoyl)-sn-glycerol (RHEA:39836)

The entry described above is ACPP (Prostatic acid phosphatase, P15309, 1), Homo sapiens.